Ligand: Adam29
Organism: Mus musculus
Protein name: Disintegrin and metalloproteinase domain-containing protein 29

Receptors in cell-cell communication lists:
1. Itga4 (Integrin alpha-4): listed by ConnectomeDB2025, LIANA mouse consensus; inferred from the human pair; PMID 28913673